adenine and adenosine salvage II

Organisms with evidence: Arabidopsis thaliana col, Escherichia coli K-12 substr. MG1655, Hordeum vulgare, Lupinus luteus
Source: MetaCyc

Steps:
1. H2O + adenosine => D-ribofuranose + adenine (EC 3.2.2.7; ADENOSINE-NUCLEOSIDASE-RXN)
   enzyme: adenosine nucleosidase, gene not recorded; inhibited by a cytokinin, L-dithiothreitol, adenine (competitive)
   enzyme: adenosine nucleosidase, gene not recorded (protein purine nucleosidase)
   enzyme: adenosine nucleosidase [Escherichia coli], encoded by rihC (b0030); located in cytosol
   enzyme: adenosine nucleosidase [Arabidopsis thaliana], encoded by NSH1 (At2g36310); located in cytosol
2. adenine + 5-phospho-α-D-ribose 1-diphosphate => AMP + diphosphate (EC 2.4.2.7; ADENPRIBOSYLTRAN-RXN)
   enzyme: adenine phosphoribosyltransferase [Arabidopsis thaliana], encoded by APT1 (At1g27450); located in cytosol
   enzyme: adenine phosphoribosyltransferase [Sinorhizobium meliloti], encoded by apt (R02360)
   enzyme: adenine phosphoribosyltransferase [Saccharomyces cerevisiae], encoded by APT1 (YML022W)
   enzyme: adenine phosphoribosyltransferase [Escherichia coli], encoded by apt (b0469); cofactors: Mg2+; inhibited by ppGpp, dAMP, dATP, a ribonucleoside triphosphate (competitive), ATP, AMP (competitive), diphosphate (allosteric), Mg2+ (competitive), dADP, Ca2+; located in cytosol
   enzyme: adenine phosphoribosyltransferase, gene not recorded (protein adenine-guanine phosphoribosyltransferase)

Genes (4): rihC, NSH1, APT1, apt

Identifier: PWY-6605
Synonyms: adenosine nucleosides salvage II
Pathway class: Adenine and Adenosine Salvage
Linked pathways: adenosine -> adenosine nucleotides degradation II
Expected taxonomic range: Eukaryota; Bacteria
References: PMID 12010467, 861230, 4328693, 11027694

Summary:
Adenosine nucleotides can be synthesized de novo. In that route AMP (AMP) is synthesized via IMP (IMP) and adenylo-succinate, which is converted to AMP by the action of adenylosuccinate lyase (see superpathway of adenosine nucleotides de novo biosynthesis II). Note that the free base adenine or the ribonucleoside adenosine are not produced via the de novo pathway.

Many organisms can also recycle adenosine nucleotides by a combination of degradation and salvage pathways. The degradation pathways are responsible for the conversion of the nucleotides to the nucleoside (adenosine) and free base form (adenine), and further degradation to compounds that can be catabolized to basic building blocks (for example, see adenosine nucleotides degradation II).

The pathway described here is found in both prokaryotic and eukaryotic organisms. In it the purine nucleoside is first hydrolyzed to ribose and an adenine base by nucleoside hydrolases. The bases are then converted to the mononucleotide form AMP by adenine-guanine phosphoribosyltransferase, which utilizes 5-phospho-α-D-ribose 1-diphosphate.

The pathway has been described in both prokaryotes [PMID 4328693, 11027694] and green plants [PMID 861230, 12010467].

Other routes from adenosine to AMP are described in adenine and adenosine salvage I and adenine and adenosine salvage II.
